Pathway figure: Network analysis of blood transcripts
Paper: Nature and nurture: environmental influences on a genetic rat model of depression. N S Mehta-Raghavan, et al. Transl Psychiatry. 2016 Mar;6(3):e770. PMC4872452, Figure 2
Text mining of the figure suggests these Homo sapiens genes: GPR84, CD59, MARCKS, GMFG, IFNA16, STOML3, IRF3, ADCY3, DGKA, CMAS, TMUB1, AMFR, CDR2

Caption: Network analysis of blood transcripts. Interacting networks generated using Ingenuity Pathway Analysis were enriched for functions: gene expression, cell-to-cell signaling and interaction, hematological system development and function. The right-tailed Fisher's exact test of this network is 21, equivalent to P=7.58e−10. Inset legend shows symbol designations. ADRB2, beta-2 adrenergic receptor; APP, amyloid precursor protein; IRF3, interferon regulatory factor 3; MAPK, mitogen-activated protein kinase; NF-κB, nuclear factor kappa B.
